Regulator: MET32
Organism: Saccharomyces cerevisiae S288C
Source: Saccharomyces Genome Database
Regulator gene: YDR253C, Met32p

Targets (409):
- SNR47 (snR47), ncRNA: chromatin immunoprecipitation-chip
- YNCK0011C (tV(AAC)K1), tRNA-Val: chromatin immunoprecipitation-chip
- EFB1 (YAL003W), translation elongation factor 1 subunit beta: chromatin immunoprecipitation-chip
- SSA1 (YAL005C), Hsp70 family ATPase SSA1: chromatin immunoprecipitation-chip
- CYS3 (YAL012W), cystathionine gamma-lyase CYS3: chromatin immunoprecipitation-chip
- SYN8 (YAL014C), syntaxin: chromatin immunoprecipitation-chip
- ATS1 (YAL020C), Ats1p: chromatin immunoprecipitation-chip
- CLN3 (YAL040C), cyclin CLN3: chromatin immunoprecipitation-chip
- FLC2 (YAL053W), flavin adenine dinucleotide transporter FLC2: chromatin immunoprecipitation-chip
- ACS1 (YAL054C), acetate--CoA ligase 1: chromatin immunoprecipitation-chip
- BDH2 (YAL061W), putative dehydrogenase BDH2: chromatin immunoprecipitation-chip
- GDH3 (YAL062W), glutamate dehydrogenase (NADP(+)) GDH3: chromatin immunoprecipitation-chip
- SEO1 (YAL067C), putative permease SEO1: chromatin immunoprecipitation-chip
- YAT1 (YAR035W), carnitine O-acetyltransferase YAT1: chromatin immunoprecipitation-chip
- RPL19B (YBL027W), 60S ribosomal protein eL19 RPL19B: chromatin immunoprecipitation-chip
- YBL028C, ribosome biogenesis protein: chromatin immunoprecipitation-chip
- YBL029W, uncharacterized protein: chromatin immunoprecipitation-chip
- RRT1 (YBL048W), Rrt1p: chromatin immunoprecipitation-chip
- MOH1 (YBL049W), Moh1p: chromatin immunoprecipitation-chip
- RPL32 (YBL092W), 60S ribosomal protein eL32 RPL32: chromatin immunoprecipitation-chip
- ROX3 (YBL093C), Rox3p: chromatin immunoprecipitation-chip
- BNA4 (YBL098W), kynurenine 3-monooxygenase: chromatin immunoprecipitation-chip
- DSF2 (YBR007C), Dsf2p: chromatin immunoprecipitation-chip
- IPP1 (YBR011C), inorganic diphosphatase IPP1: chromatin immunoprecipitation-chip
- GAL10 (YBR019C), bifunctional UDP-glucose 4-epimerase/aldose 1-epimerase: chromatin immunoprecipitation-chip
- GAL1 (YBR020W), galactokinase: chromatin immunoprecipitation-chip
- POA1 (YBR022W), ADP-ribose 1''-phosphate phosphatase: chromatin immunoprecipitation-chip
- REG2 (YBR050C), protein phosphatase regulator REG2: chromatin immunoprecipitation-chip
- NRG2 (YBR066C), Nrg2p: chromatin immunoprecipitation-chip
- HSP26 (YBR072W), chaperone protein HSP26: chromatin immunoprecipitation-chip
- AIM3 (YBR108W), Aim3p: chromatin immunoprecipitation-chip
- YBR116C: chromatin immunoprecipitation-chip
- TKL2 (YBR117C), transketolase TKL2: chromatin immunoprecipitation-chip
- TEF2 (YBR118W), translation elongation factor EF-1 alpha: chromatin immunoprecipitation-chip
- TBS1 (YBR150C), Tbs1p: chromatin immunoprecipitation-chip
- APD1 (YBR151W), Apd1p: chromatin immunoprecipitation-chip
- MET8 (YBR213W), bifunctional precorrin-2 dehydrogenase/sirohydrochlorin ferrochelatase MET8: chromatin immunoprecipitation-chip
- PCS60 (YBR222C), Pcs60p: chromatin immunoprecipitation-chip
- YBR224W: chromatin immunoprecipitation-chip
- YBR225W, uncharacterized protein: chromatin immunoprecipitation-chip
- VBA2 (YBR293W), Vba2p: chromatin immunoprecipitation-chip
- SUL1 (YBR294W), sulfate permease: chromatin immunoprecipitation-chip
- PHO89 (YBR296C), Pho89p: chromatin immunoprecipitation-chip
- KCC4 (YCL024W), serine/threonine protein kinase: chromatin immunoprecipitation-chip
- AGP1 (YCL025C), amino acid transporter AGP1: chromatin immunoprecipitation-chip
- CIT2 (YCR005C), citrate (Si)-synthase CIT2: chromatin immunoprecipitation-chip
- PGK1 (YCR012W), phosphoglycerate kinase: chromatin immunoprecipitation-chip
- BUD23 (YCR047C), 18S rRNA (guanine1575-N7)-methyltransferase: chromatin immunoprecipitation-chip
- ARE1 (YCR048W), sterol acyltransferase: chromatin immunoprecipitation-chip
- GIT1 (YCR098C), Git1p: chromatin immunoprecipitation-chip
- STP4 (YDL048C), Stp4p: chromatin immunoprecipitation-chip
- KNH1 (YDL049C), Knh1p: chromatin immunoprecipitation-chip
- PSA1 (YDL055C), mannose-1-phosphate guanylyltransferase: chromatin immunoprecipitation-chip
- USO1 (YDL058W), Uso1p: chromatin immunoprecipitation-chip
- RAD59 (YDL059C), Rad59p: chromatin immunoprecipitation-chip
- MRK1 (YDL079C), putative serine/threonine protein kinase MRK1: chromatin immunoprecipitation-chip
- YDL124W, aldo-keto reductase superfamily protein: chromatin immunoprecipitation-chip
- HNT1 (YDL125C), adenosine 5'-monophosphoramidase: chromatin immunoprecipitation-chip
- GLT1 (YDL171C), glutamate synthase (NADH): chromatin immunoprecipitation-chip
- AIT1 (YDL180W), Ait1p: chromatin immunoprecipitation-chip
- GGC1 (YDL198C), Ggc1p: chromatin immunoprecipitation-chip
- YDR010C, uncharacterized protein: chromatin immunoprecipitation-chip
- SNQ2 (YDR011W), ATP-binding cassette transporter SNQ2: chromatin immunoprecipitation-chip
- ENA1 (YDR040C), Na(+)/Li(+)-exporting P-type ATPase ENA1: chromatin immunoprecipitation-chip
- RSM10 (YDR041W), mitochondrial 37S ribosomal protein uS10m RSM10: chromatin immunoprecipitation-chip
- BAP3 (YDR046C), amino acid transporter BAP3: chromatin immunoprecipitation-chip
- HEM12 (YDR047W), uroporphyrinogen decarboxylase HEM12: chromatin immunoprecipitation-chip
- CDC34 (YDR054C), SCF E2 ubiquitin-protein ligase catalytic subunit CDC34: chromatin immunoprecipitation-chip
- PST1 (YDR055W), Pst1p: chromatin immunoprecipitation-chip
- IPT1 (YDR072C), inositolphosphotransferase: chromatin immunoprecipitation-chip
- SNF11 (YDR073W), Snf11p: chromatin immunoprecipitation-chip
- SED1 (YDR077W), Sed1p: chromatin immunoprecipitation-chip
- YDR095C: chromatin immunoprecipitation-chip
- GIS1 (YDR096W), histone demethylase GIS1: chromatin immunoprecipitation-chip
- ALT2 (YDR111C), alanine transaminase ALT2: chromatin immunoprecipitation-chip
- STB3 (YDR169C), Stb3p: chromatin immunoprecipitation-chip
- CRF1 (YDR223W), Crf1p: chromatin immunoprecipitation-chip
- COX20 (YDR231C), Cox20p: chromatin immunoprecipitation-chip
- HEM1 (YDR232W), 5-aminolevulinate synthase: chromatin immunoprecipitation-chip
- VHS1 (YDR247W), putative serine/threonine protein kinase VHS1: chromatin immunoprecipitation-chip
- MET32 (YDR253C), Met32p: chromatin immunoprecipitation-chip
- CHL4 (YDR254W), Chl4p: chromatin immunoprecipitation-chip
- YAP6 (YDR259C), Yap6p: chromatin immunoprecipitation-chip
- YDR344C, uncharacterized protein: chromatin immunoprecipitation-chip
- PDR15 (YDR406W), ATP-binding cassette multidrug transporter PDR15: chromatin immunoprecipitation-chip
- THI74 (YDR438W), Thi74p: chromatin immunoprecipitation-chip
- STP1 (YDR463W), Stp1p: chromatin immunoprecipitation-chip
- UGO1 (YDR470C), mitofusin complex protein UGO1: chromatin immunoprecipitation-chip
- RPL27B (YDR471W), 60S ribosomal protein eL27 RPL27B: chromatin immunoprecipitation-chip
- SAM2 (YDR502C), methionine adenosyltransferase SAM2: chromatin immunoprecipitation-chip
- GNP1 (YDR508C), glutamine permease GNP1: chromatin immunoprecipitation-chip
- SMT3 (YDR510W), SUMO family protein SMT3: chromatin immunoprecipitation-chip
- SNA2 (YDR525W-A), Sna2p: chromatin immunoprecipitation-chip
- YEL008W, uncharacterized protein: chromatin immunoprecipitation-chip
- PMP2 (YEL017C-A), proteolipid ATPase: chromatin immunoprecipitation-chip
- GTT3 (YEL017W), Gtt3p: chromatin immunoprecipitation-chip
- UTR5 (YEL035C), Utr5p: chromatin immunoprecipitation-chip
- IES6 (YEL044W), Ies6p: chromatin immunoprecipitation-chip
- YEL045C: chromatin immunoprecipitation-chip
- GLY1 (YEL046C), threonine aldolase GLY1: chromatin immunoprecipitation-chip
- HHY1 (YEL059W), Hhy1p: chromatin immunoprecipitation-chip
- PRB1 (YEL060C), proteinase B: chromatin immunoprecipitation-chip
- DLD3 (YEL071W), D-lactate dehydrogenase: chromatin immunoprecipitation-chip
- RMD6 (YEL072W), Rmd6p: chromatin immunoprecipitation-chip
- SBH2 (YER019C-A), Arf family guanine nucleotide exchange factor SBH2: chromatin immunoprecipitation-chip
- ISC1 (YER019W), inositol phosphosphingolipid phospholipase: chromatin immunoprecipitation-chip
- GPA2 (YER020W), guanine nucleotide-binding protein subunit alpha: chromatin immunoprecipitation-chip
- SPO73 (YER046W), Spo73p: chromatin immunoprecipitation-chip
- HOM3 (YER052C), aspartate kinase: chromatin immunoprecipitation-chip
- DOT6 (YER088C), Dot6p: chromatin immunoprecipitation-chip
- PTC2 (YER089C), type 2C protein phosphatase PTC2: chromatin immunoprecipitation-chip
- MET6 (YER091C), 5-methyltetrahydropteroyltriglutamate-homocysteine S-methyltransferase: chromatin immunoprecipitation-chip
- IES5 (YER092W), Ies5p: chromatin immunoprecipitation-chip
- SCC4 (YER147C), cohesin-loading factor complex subunit SCC4: chromatin immunoprecipitation-chip
- YER152C, 2-aminoadipate transaminase: chromatin immunoprecipitation-chip
- PET122 (YER153C), Pet122p: chromatin immunoprecipitation-chip
- OXA1 (YER154W), membrane insertase OXA1: chromatin immunoprecipitation-chip
- BMH1 (YER177W), 14-3-3 family protein BMH1: chromatin immunoprecipitation-chip
- GNA1 (YFL017C), glucosamine 6-phosphate N-acetyltransferase: chromatin immunoprecipitation-chip
- LPD1 (YFL018C), dihydrolipoyl dehydrogenase: chromatin immunoprecipitation-chip
- GAT1 (YFL021W), Gat1p: chromatin immunoprecipitation-chip
- FRS2 (YFL022C), phenylalanine--tRNA ligase subunit alpha: chromatin immunoprecipitation-chip
- AGP3 (YFL055W), amino acid permease AGP3: chromatin immunoprecipitation-chip
- MET10 (YFR030W), sulfite reductase subunit alpha: chromatin immunoprecipitation-chip
- PHO4 (YFR034C), phosphate-sensing transcription factor PHO4: chromatin immunoprecipitation-chip
- RMD8 (YFR048W), Rmd8p: chromatin immunoprecipitation-chip
- BRP1 (YGL007W), Brp1p: chromatin immunoprecipitation-chip
- RIM8 (YGL045W), Rim8p: chromatin immunoprecipitation-chip
- PYC1 (YGL062W), pyruvate carboxylase 1: chromatin immunoprecipitation-chip
- SRM1 (YGL097W), Ran guanyl-nucleotide exchange factor: chromatin immunoprecipitation-chip
- MET13 (YGL125W), methylenetetrahydrofolate reductase (NAD(P)H) MET13: chromatin immunoprecipitation-chip
- ATG1 (YGL180W), serine/threonine protein kinase ATG1: chromatin immunoprecipitation-chip
- STR3 (YGL184C), cystathionine beta-lyase STR3: chromatin immunoprecipitation-chip
- ADE5,7 (YGL234W), bifunctional aminoimidazole ribotide synthase/glycinamide ribotide synthase: chromatin immunoprecipitation-chip
- MTO1 (YGL236C), tRNA modification protein MTO1: chromatin immunoprecipitation-chip
- GSC2 (YGR032W), 1,3-beta-glucan synthase GSC2: chromatin immunoprecipitation-chip
- YGR050C, uncharacterized protein: chromatin immunoprecipitation-chip
- MUP1 (YGR055W), Mup1p: chromatin immunoprecipitation-chip
- ERG25 (YGR060W), methylsterol monooxygenase: chromatin immunoprecipitation-chip
- ART5 (YGR068C), Art5p: chromatin immunoprecipitation-chip
- PDC6 (YGR087C), indolepyruvate decarboxylase 6: chromatin immunoprecipitation-chip
- DAM1 (YGR113W), Dam1p: chromatin immunoprecipitation-chip
- ECL1 (YGR146C), Ecl1p: chromatin immunoprecipitation-chip
- GTO1 (YGR154C), omega-class glutathione transferase: chromatin immunoprecipitation-chip
- CYS4 (YGR155W), cystathionine beta-synthase CYS4: chromatin immunoprecipitation-chip
- CHO2 (YGR157W), phosphatidylethanolamine N-methyltransferase: chromatin immunoprecipitation-chip
- RTS3 (YGR161C), Rts3p: chromatin immunoprecipitation-chip
- RNR4 (YGR180C), ribonucleotide-diphosphate reductase subunit RNR4: chromatin immunoprecipitation-chip
- ADE3 (YGR204W), trifunctional formate-tetrahydrofolate ligase/methenyltetrahydrofolate cyclohydrolase/methylenetetrahydrofolate dehydrogenase ADE3: chromatin immunoprecipitation-chip
- RTA1 (YGR213C), Rta1p: chromatin immunoprecipitation-chip
- RPS0A (YGR214W), 40S ribosomal protein uS2 RPS0A: chromatin immunoprecipitation-chip
- ENO1 (YGR254W), phosphopyruvate hydratase ENO1: chromatin immunoprecipitation-chip
- SLH1 (YGR271W), RNA helicase: microarray RNA expression level
- PXR1 (YGR280C), telomerase inhibitor: chromatin immunoprecipitation-chip
- YOR1 (YGR281W), ATP-binding cassette transporter YOR1: chromatin immunoprecipitation-chip
- SHU1 (YHL006C), Shu1p: chromatin immunoprecipitation-chip
- RIM4 (YHL024W), Rim4p: chromatin immunoprecipitation-chip
- MUP3 (YHL036W), Mup3p: chromatin immunoprecipitation-chip
- YHL037C, uncharacterized protein: chromatin immunoprecipitation-chip
- ERG11 (YHR007C), sterol 14-demethylase: chromatin immunoprecipitation-chip
- TDA3 (YHR009C), Tda3p: chromatin immunoprecipitation-chip
- RPL27A (YHR010W), 60S ribosomal protein eL27 RPL27A: chromatin immunoprecipitation-chip
- RPS27B (YHR021C), 40S ribosomal protein eS27 RPS27B: chromatin immunoprecipitation-chip
- ECM12 (YHR021W-A), Ecm12p: chromatin immunoprecipitation-chip
- YHR033W, putative glutamate 5-kinase: chromatin immunoprecipitation-chip
- DOG2 (YHR043C), 2-deoxyglucose-6-phosphatase: chromatin immunoprecipitation-chip
- PCL5 (YHR071W), Pcl5p: chromatin immunoprecipitation-chip
- KSP1 (YHR082C), putative serine/threonine protein kinase KSP1: chromatin immunoprecipitation-chip
- SAM35 (YHR083W), SAM complex subunit SAM35: chromatin immunoprecipitation-chip
- PAL2 (YHR097C), Pal2p: chromatin immunoprecipitation-chip
- TRA1 (YHR099W), histone acetyltransferase TRA1: chromatin immunoprecipitation-chip
- BIG1 (YHR101C), Big1p: chromatin immunoprecipitation-chip
- KIC1 (YHR102W), putative serine/threonine protein kinase KIC1: chromatin immunoprecipitation-chip
- YHR112C, putative cystathionine beta-lyase: chromatin immunoprecipitation-chip
- APE4 (YHR113W), aspartyl aminopeptidase: chromatin immunoprecipitation-chip
- SPL2 (YHR136C), Spl2p: chromatin immunoprecipitation-chip
- ARO9 (YHR137W), aromatic-amino-acid:2-oxoglutarate transaminase: chromatin immunoprecipitation-chip
- RPL42B (YHR141C), 60S ribosomal protein eL42 RPL42B: chromatin immunoprecipitation-chip
- CHS7 (YHR142W), Chs7p: chromatin immunoprecipitation-chip
- FMO1 (YHR176W), N,N-dimethylaniline monooxygenase: chromatin immunoprecipitation-chip
- GND1 (YHR183W), phosphogluconate dehydrogenase (decarboxylating) GND1: chromatin immunoprecipitation-chip
- MET30 (YIL046W), ubiquitin-binding SDF ubiquitin ligase complex subunit MET30: chromatin immunoprecipitation-chip
- SYG1 (YIL047C), Syg1p: chromatin immunoprecipitation-chip
- YIL054W, uncharacterized protein: chromatin immunoprecipitation-chip
- YIL055C, uncharacterized protein: chromatin immunoprecipitation-chip
- VHR1 (YIL056W), Vhr1p: chromatin immunoprecipitation-chip
- SER33 (YIL074C), phosphoglycerate dehydrogenase SER33: chromatin immunoprecipitation-chip
- RHO3 (YIL118W), Rho family GTPase RHO3: chromatin immunoprecipitation-chip
- NIT1 (YIL164C), Nit1p: chromatin immunoprecipitation-chip
- YIL165C, uncharacterized protein: chromatin immunoprecipitation-chip
- SOA1 (YIL166C), Soa1p: chromatin immunoprecipitation-chip
- MET28 (YIR017C), Met28p: chromatin immunoprecipitation-chip
- YAP5 (YIR018W), Yap5p: chromatin immunoprecipitation-chip
- YIR042C, uncharacterized protein: chromatin immunoprecipitation-chip
- YJL028W, uncharacterized protein: chromatin immunoprecipitation-chip
- MHP1 (YJL042W), Mhp1p: chromatin immunoprecipitation-chip
- TDH1 (YJL052W), glyceraldehyde-3-phosphate dehydrogenase (phosphorylating) TDH1: chromatin immunoprecipitation-chip
- BIT61 (YJL058C), Bit61p: chromatin immunoprecipitation-chip
- BNA3 (YJL060W), kynurenine--oxoglutarate transaminase: chromatin immunoprecipitation-chip
- PRY1 (YJL079C), sterol-binding protein: chromatin immunoprecipitation-chip
- LSB6 (YJL100W), 1-phosphatidylinositol 4-kinase LSB6: chromatin immunoprecipitation-chip
- GSH1 (YJL101C), glutamate--cysteine ligase: chromatin immunoprecipitation-chip
- TIM17 (YJL143W), protein transporter TIM17: chromatin immunoprecipitation-chip
- CIS3 (YJL158C), Cis3p: chromatin immunoprecipitation-chip
- RPL39 (YJL189W), 60S ribosomal protein eL39 RPL39: chromatin immunoprecipitation-chip
- RPS22A (YJL190C), 40S ribosomal protein uS8 RPS22A: chromatin immunoprecipitation-chip
- PEX2 (YJL210W), ubiquitin-protein ligase peroxin 2: chromatin immunoprecipitation-chip
- OPT1 (YJL212C), oligopeptide transporter OPT1: chromatin immunoprecipitation-chip
- TDH2 (YJR009C), glyceraldehyde-3-phosphate dehydrogenase (phosphorylating) TDH2: chromatin immunoprecipitation-chip
- MET3 (YJR010W), sulfate adenylyltransferase: chromatin immunoprecipitation-chip
- IME1 (YJR094C), transcription factor IME1: chromatin immunoprecipitation-chip
- SFC1 (YJR095W), Sfc1p: chromatin immunoprecipitation-chip
- RSM7 (YJR113C), mitochondrial 37S ribosomal protein uS7m RSM7: chromatin immunoprecipitation-chip
- YJR115W, uncharacterized protein: chromatin immunoprecipitation-chip
- JHD2 (YJR119C), histone demethylase: chromatin immunoprecipitation-chip
- DMO1 (YJR120W), Dmo1p: chromatin immunoprecipitation-chip
- RPS5 (YJR123W), 40S ribosomal protein uS7 RPS5: chromatin immunoprecipitation-chip
- RSF2 (YJR127C), Rsf2p: chromatin immunoprecipitation-chip
- MET5 (YJR137C), sulfite reductase (NADPH) subunit beta: chromatin immunoprecipitation-chip
- IML1 (YJR138W), GTPase-activating protein IML1: chromatin immunoprecipitation-chip
- HOM6 (YJR139C), homoserine dehydrogenase: chromatin immunoprecipitation-chip
- RPS4A (YJR145C), 40S ribosomal protein eS4 RPS4A: chromatin immunoprecipitation-chip
- YJR146W, uncharacterized protein: chromatin immunoprecipitation-chip
- HMS2 (YJR147W), Hms2p: chromatin immunoprecipitation-chip
- MET14 (YKL001C), adenylyl-sulfate kinase: chromatin immunoprecipitation-chip
- CAP1 (YKL007W), Cap1p: chromatin immunoprecipitation-chip
- LAC1 (YKL008C), sphingosine N-acyltransferase LAC1: chromatin immunoprecipitation-chip
- MMO1 (YKL044W), Mmo1p: chromatin immunoprecipitation-chip
- MSN4 (YKL062W), stress-responsive transcriptional activator MSN4: chromatin immunoprecipitation-chip
- YJU3 (YKL094W), acylglycerol lipase: chromatin immunoprecipitation-chip
- CWP1 (YKL096W), Cwp1p: chromatin immunoprecipitation-chip
- MTC2 (YKL098W), Mtc2p: chromatin immunoprecipitation-chip
- HAP4 (YKL109W), transcription factor HAP4: chromatin immunoprecipitation-chip
- RRN3 (YKL125W), rDNA-binding RNA polymerase I transcriptional factor: chromatin immunoprecipitation-chip
- MYO3 (YKL129C), myosin 3: chromatin immunoprecipitation-chip
- GPM1 (YKL152C), phosphoglycerate mutase GPM1: chromatin immunoprecipitation-chip
- KDX1 (YKL161C), putative protein kinase KDX1: chromatin immunoprecipitation-chip
- FAS1 (YKL182W), tetrafunctional fatty acid synthase subunit FAS1: chromatin immunoprecipitation-chip
- MNN4 (YKL201C), Mnn4p: chromatin immunoprecipitation-chip
- YKR040C: chromatin immunoprecipitation-chip
- UTH1 (YKR042W), SUN family protein UTH1: chromatin immunoprecipitation-chip
- PTR2 (YKR093W), Ptr2p: chromatin immunoprecipitation-chip
- PSR1 (YLL010C), phosphatase: chromatin immunoprecipitation-chip
- YEH1 (YLL012W), sterol esterase: chromatin immunoprecipitation-chip
- PUF3 (YLL013C), mRNA-binding protein PUF3: chromatin immunoprecipitation-chip
- TPO1 (YLL028W), polyamine transporter TPO1: chromatin immunoprecipitation-chip
- YCT1 (YLL055W), Yct1p: chromatin immunoprecipitation-chip
- JLP1 (YLL057C), sulfonate dioxygenase: chromatin immunoprecipitation-chip
- HSU1 (YLL058W), cystathionine gamma-synthase: chromatin immunoprecipitation-chip
- YLL059C: chromatin immunoprecipitation-chip
- MMP1 (YLL061W), S-methylmethionine permease MMP1: chromatin immunoprecipitation-chip
- MHT1 (YLL062C), S-adenosylmethionine-homocysteine S-methyltransferase MHT1: chromatin immunoprecipitation-chip
- SMF3 (YLR034C), putative divalent metal ion transporter SMF3: chromatin immunoprecipitation-chip
- GAL2 (YLR081W), galactose permease GAL2: chromatin immunoprecipitation-chip
- SUL2 (YLR092W), sulfate permease: chromatin immunoprecipitation-chip
- YLR112W, uncharacterized protein: chromatin immunoprecipitation-chip
- YPS3 (YLR121C), aspartyl protease: chromatin immunoprecipitation-chip
- TIS11 (YLR136C), Tis11p: chromatin immunoprecipitation-chip
- RKM5 (YLR137W), S-adenosylmethionine-dependent methyltransferase: chromatin immunoprecipitation-chip
- RRN5 (YLR141W), Rrn5p: chromatin immunoprecipitation-chip
- YLR179C, uncharacterized protein: chromatin immunoprecipitation-chip
- SAM1 (YLR180W), methionine adenosyltransferase SAM1: chromatin immunoprecipitation-chip
- RPL37A (YLR185W), 60S ribosomal protein eL37 RPL37A: chromatin immunoprecipitation-chip
- NCW2 (YLR194C), Ncw2p: chromatin immunoprecipitation-chip
- YLR235C: chromatin immunoprecipitation-chip
- YLR236C, uncharacterized protein: chromatin immunoprecipitation-chip
- THI7 (YLR237W), thiamine transporter THI7: chromatin immunoprecipitation-chip
- CSC1 (YLR241W), Csc1p: chromatin immunoprecipitation-chip
- PDR8 (YLR266C), Pdr8p: chromatin immunoprecipitation-chip
- BOP2 (YLR267W), Bop2p: chromatin immunoprecipitation-chip
- RSO55 (YLR281C), Rso55p: chromatin immunoprecipitation-chip
- EXG1 (YLR300W), glucan 1,3-beta-glucosidase: chromatin immunoprecipitation-chip
- HRI1 (YLR301W), Hri1p: chromatin immunoprecipitation-chip
- MET17 (YLR303W), bifunctional cysteine synthase/O-acetylhomoserine aminocarboxypropyltransferase MET17: chromatin immunoprecipitation-chip
- TMA10 (YLR327C), Tma10p: chromatin immunoprecipitation-chip
- FKS1 (YLR342W), 1,3-beta-D-glucan synthase: chromatin immunoprecipitation-chip
- DIF1 (YLR437C), Dif1p: chromatin immunoprecipitation-chip
- CAR2 (YLR438W), ornithine-oxo-acid transaminase: chromatin immunoprecipitation-chip
- YAP1 (YML007W), DNA-binding transcription factor YAP1: chromatin immunoprecipitation-chip
- ERG6 (YML008C), sterol 24-C-methyltransferase: chromatin immunoprecipitation-chip
- RPS18B (YML026C), 40S ribosomal protein uS13 RPS18B: chromatin immunoprecipitation-chip
- CYB2 (YML054C), L-lactate dehydrogenase (cytochrome): chromatin immunoprecipitation-chip
- UFO1 (YML088W), SCF ubiquitin ligase complex subunit UFO1: chromatin immunoprecipitation-chip
- YML089C: chromatin immunoprecipitation-chip
- RPM2 (YML091C), ribonuclease P: chromatin immunoprecipitation-chip
- TSL1 (YML100W), trehalose 6-phosphate synthase/phosphatase complex subunit: chromatin immunoprecipitation-chip
- CUE4 (YML101C), Cue4p: chromatin immunoprecipitation-chip
- YML101C-A: chromatin immunoprecipitation-chip
- PML39 (YML107C), Pml39p: chromatin immunoprecipitation-chip
- PLB1 (YMR008C), lysophospholipase: chromatin immunoprecipitation-chip
- ADI1 (YMR009W), acireductone dioxygenase (Ni2+-requiring): chromatin immunoprecipitation-chip
- HXT2 (YMR011W), hexose transporter HXT2: chromatin immunoprecipitation-chip
- ERG5 (YMR015C), C-22 sterol desaturase: chromatin immunoprecipitation-chip
- SOK2 (YMR016C), Sok2p: chromatin immunoprecipitation-chip
- MSN2 (YMR037C), stress-responsive transcriptional activator MSN2: chromatin immunoprecipitation-chip
- MOT3 (YMR070W), Mot3p: chromatin immunoprecipitation-chip
- YMR122C, uncharacterized protein: chromatin immunoprecipitation-chip
- GID8 (YMR135C), glucose-induced degradation complex subunit GID8: chromatin immunoprecipitation-chip
- GAT2 (YMR136W), Gat2p: chromatin immunoprecipitation-chip
- RPL13B (YMR142C), 60S ribosomal protein eL13 RPL13B: chromatin immunoprecipitation-chip
- RPS16A (YMR143W), 40S ribosomal protein uS9 RPS16A: chromatin immunoprecipitation-chip
- NDE1 (YMR145C), NADH-ubiquinone reductase (H(+)-translocating) NDE1: chromatin immunoprecipitation-chip
- YMR194C-A: chromatin immunoprecipitation-chip
- ICY1 (YMR195W), Icy1p: chromatin immunoprecipitation-chip
- HOR7 (YMR251W-A), Hor7p: chromatin immunoprecipitation-chip
- YMR254C, uncharacterized protein: chromatin immunoprecipitation-chip
- GFD1 (YMR255W), Gfd1p: chromatin immunoprecipitation-chip
- BUL1 (YMR275C), ubiquitin-ubiquitin ligase BUL1: chromatin immunoprecipitation-chip
- DSK2 (YMR276W), ubiquitin domain-containing protein DSK2: chromatin immunoprecipitation-chip
- HEF3 (YNL014W), translation elongation factor EF-3: chromatin immunoprecipitation-chip
- PBI2 (YNL015W), Pbi2p: chromatin immunoprecipitation-chip
- KTR5 (YNL029C), putative mannosyltransferase: chromatin immunoprecipitation-chip
- NCE103 (YNL036W), carbonate dehydratase NCE103: chromatin immunoprecipitation-chip
- IDH1 (YNL037C), isocitrate dehydrogenase (NAD(+)) IDH1: chromatin immunoprecipitation-chip
- RAS2 (YNL098C), Ras family GTPase RAS2: chromatin immunoprecipitation-chip
- MET4 (YNL103W), Met4p: chromatin immunoprecipitation-chip
- LEU4 (YNL104C), 2-isopropylmalate synthase LEU4: chromatin immunoprecipitation-chip
- MEP2 (YNL142W), ammonium permease MEP2: chromatin immunoprecipitation-chip
- YNL143C, uncharacterized protein: chromatin immunoprecipitation-chip
- MPF1 (YNL144C), Mpf1p: chromatin immunoprecipitation-chip
- YGP1 (YNL160W), Ygp1p: chromatin immunoprecipitation-chip
- DUG3 (YNL191W), glutamine amidotransferase subunit DUG3: chromatin immunoprecipitation-chip
- YNL208W, uncharacterized protein: chromatin immunoprecipitation-chip
- ADE12 (YNL220W), adenylosuccinate synthase: chromatin immunoprecipitation-chip
- POP1 (YNL221C), ribonuclease P/MRP protein subunit POP1: chromatin immunoprecipitation-chip
- PDR16 (YNL231C), phosphatidylinositol transporter: chromatin immunoprecipitation-chip
- ZWF1 (YNL241C), glucose-6-phosphate dehydrogenase: chromatin immunoprecipitation-chip
- MPA43 (YNL249C), Mpa43p: chromatin immunoprecipitation-chip
- FOL1 (YNL256W), trifunctional dihydropteroate synthetase/dihydrohydroxymethylpterin pyrophosphokinase/dihydroneopterin aldolase FOL1: chromatin immunoprecipitation-chip
- SIP3 (YNL257C), Sip3p: chromatin immunoprecipitation-chip
- MET2 (YNL277W), homoserine O-acetyltransferase: chromatin immunoprecipitation-chip
- YNL277W-A, uncharacterized protein: chromatin immunoprecipitation-chip
- CAF120 (YNL278W), Caf120p: chromatin immunoprecipitation-chip
- SOL1 (YNR034W), Sol1p: chromatin immunoprecipitation-chip
- MRX15 (YNR040W), Mrx15p: chromatin immunoprecipitation-chip
- PLB3 (YOL011W), lysophospholipase: chromatin immunoprecipitation-chip
- HTZ1 (YOL012C), histone H2AZ: chromatin immunoprecipitation-chip
- DDR2 (YOL052C-A), Ddr2p: chromatin immunoprecipitation-chip
- MET22 (YOL064C), 3'(2'),5'-bisphosphate nucleotidase: chromatin immunoprecipitation-chip
- SHR5 (YOL110W), Shr5p: chromatin immunoprecipitation-chip
- MDY2 (YOL111C), Mdy2p: chromatin immunoprecipitation-chip
- YOL162W, uncharacterized protein: chromatin immunoprecipitation-chip
- YOL163W, uncharacterized protein: chromatin immunoprecipitation-chip
- BDS1 (YOL164W), sulfuric ester hydrolase: chromatin immunoprecipitation-chip
- CRS5 (YOR031W), pseudo: chromatin immunoprecipitation-chip
- HMS1 (YOR032C), Hms1p: chromatin immunoprecipitation-chip
- AKR2 (YOR034C), putative palmitoyltransferase AKR2: chromatin immunoprecipitation-chip; microarray RNA expression level
- VHS3 (YOR054C), phosphopantothenoylcysteine decarboxylase complex subunit VHS3: chromatin immunoprecipitation-chip
- OST3 (YOR085W), dolichyl-diphosphooligosaccharide--protein glycotransferase OST3: chromatin immunoprecipitation-chip
- RKI1 (YOR095C), ribose-5-phosphate isomerase RKI1: chromatin immunoprecipitation-chip
- RPS7A (YOR096W), 40S ribosomal protein eS7 RPS7A: chromatin immunoprecipitation-chip
- ORT1 (YOR130C), Ort1p: chromatin immunoprecipitation-chip
- SFL1 (YOR140W), Sfl1p: chromatin immunoprecipitation-chip
- PDR5 (YOR153W), ATP-binding cassette multidrug transporter PDR5: chromatin immunoprecipitation-chip
- YRR1 (YOR162C), Yrr1p: chromatin immunoprecipitation-chip
- DDP1 (YOR163W), polyphosphatase DDP1: chromatin immunoprecipitation-chip
- GAC1 (YOR178C), protein phosphatase regulator GAC1: chromatin immunoprecipitation-chip
- WTM1 (YOR230W), transcriptional modulator: chromatin immunoprecipitation-chip
- RPL33B (YOR234C), 60S ribosomal protein eL33 RPL33B: chromatin immunoprecipitation-chip
- IRC13 (YOR235W), Irc13p: chromatin immunoprecipitation-chip
- YOR302W, uncharacterized protein: chromatin immunoprecipitation-chip
- CPA1 (YOR303W), carbamoyl-phosphate synthase (glutamine-hydrolyzing) CPA1: chromatin immunoprecipitation-chip
- MCH5 (YOR306C), riboflavin transporter: chromatin immunoprecipitation-chip
- COT1 (YOR316C), metal cation transporter COT1: chromatin immunoprecipitation-chip
- FRT1 (YOR324C), Frt1p: chromatin immunoprecipitation-chip
- MYO2 (YOR326W), myosin 2: chromatin immunoprecipitation-chip
- PDR10 (YOR328W), ATP-binding cassette multidrug transporter PDR10: chromatin immunoprecipitation-chip
- TYE7 (YOR344C), Tye7p: chromatin immunoprecipitation-chip
- PUT4 (YOR348C), proline permease PUT4: chromatin immunoprecipitation-chip
- CIN1 (YOR349W), Cin1p: chromatin immunoprecipitation-chip
- AMF1 (YOR378W), Amf1p: chromatin immunoprecipitation-chip
- FIT2 (YOR382W), Fit2p: microarray RNA expression level
- CHL1 (YPL008W), DNA helicase: chromatin immunoprecipitation-chip
- SWI1 (YPL016W), Swi1p: chromatin immunoprecipitation-chip
- IRC15 (YPL017C), Irc15p: chromatin immunoprecipitation-chip
- CTF19 (YPL018W), Ctf19p: chromatin immunoprecipitation-chip
- VTC3 (YPL019C), vacuolar transporter chaperone: chromatin immunoprecipitation-chip
- YPL025C: chromatin immunoprecipitation-chip
- MET31 (YPL038W), Met31p: chromatin immunoprecipitation-chip
- OAZ1 (YPL052W), Oaz1p: chromatin immunoprecipitation-chip
- KTR6 (YPL053C), putative mannosyltransferase: chromatin immunoprecipitation-chip
- LEE1 (YPL054W), Lee1p: chromatin immunoprecipitation-chip
- LGE1 (YPL055C), Lge1p: chromatin immunoprecipitation-chip
- LCL1 (YPL056C), Lcl1p: chromatin immunoprecipitation-chip
- YPL062W, uncharacterized protein: chromatin immunoprecipitation-chip
- YPL068C, uncharacterized protein: chromatin immunoprecipitation-chip
- ISU1 (YPL135W), iron-binding protein ISU1: chromatin immunoprecipitation-chip
- GIP3 (YPL137C), protein phosphatase regulator GIP3: chromatin immunoprecipitation-chip
- CUP9 (YPL177C), Cup9p: chromatin immunoprecipitation-chip
- FMP40 (YPL222W), Fmp40p: chromatin immunoprecipitation-chip
- GRE1 (YPL223C), Gre1p: chromatin immunoprecipitation-chip
- HUT1 (YPL244C), UDP-galactose transporter HUT1: chromatin immunoprecipitation-chip
- ATG41 (YPL250C), Atg41p: chromatin immunoprecipitation-chip
- SAM3 (YPL274W), bifunctional polyamine/amino acid permease SAM3: chromatin immunoprecipitation-chip
- GLN1 (YPR035W), glutamate--ammonia ligase: chromatin immunoprecipitation-chip
- IRC16 (YPR038W), Irc16p: chromatin immunoprecipitation-chip
- YPR039W: chromatin immunoprecipitation-chip
- TIP41 (YPR040W), Tip41p: chromatin immunoprecipitation-chip
- FCY1 (YPR062W), cytosine deaminase: chromatin immunoprecipitation-chip
- ROX1 (YPR065W), Rox1p: chromatin immunoprecipitation-chip
- RGC1 (YPR115W), Rgc1p: chromatin immunoprecipitation-chip
- NCE102 (YPR149W), Nce102p: chromatin immunoprecipitation-chip
- YPR150W: chromatin immunoprecipitation-chip; microarray RNA expression level
- URN1 (YPR152C), Urn1p: chromatin immunoprecipitation-chip
- MAY24 (YPR153W), May24p: chromatin immunoprecipitation-chip
- CUR1 (YPR158W), Cur1p: chromatin immunoprecipitation-chip
- MET16 (YPR167C), phosphoadenylyl-sulfate reductase (thioredoxin): chromatin immunoprecipitation-chip
- NUT2 (YPR168W), mediator complex subunit NUT2: chromatin immunoprecipitation-chip
- OPT2 (YPR194C), Opt2p: chromatin immunoprecipitation-chip
